Proteomic Analysis of Lysine Acetylation Sites in Rat Tissues Reveals Organ Specificity and Subcellular Patterns
Proteomic Analysis of Lysine Acetylation Sites in Rat Tissues Reveals Organ Specificity and Subcellular Patterns. Alicia Lundby, et al. Cell Rep. 2012 Aug 30;2(2):419-431. PMC4103158, F3

(A) All proteins associated with striated muscle contraction were extracted from the Reactome pathway database, and a protein-protein interaction network was visualized with STRING (). Each yellow circle represents a unique lysine acetylation site identified from rat skeletal or cardiac muscle samples.(B) Correlation plots of lysine-acetylated peptide intensities from skeletal muscle samples from three human individuals. The Pearson correlation coefficient is provided in each plot.(C) Four major mitochondrial metabolic pathways are depicted with the most acetylated protein identified in skeletal muscle for each enzymatic step in the pathways. The metabolic pathways of amino acid catabolism and fatty acid metabolism generate acetyl-CoA that is feeded into the TCA cycle. The TCA cycle generates NADH and FADH2, which serve as electron donors in the respiratory chain, ultimately resulting in the formation of ATP. All enzymes are represented by their gene names, and below each enzyme the number of identified lysine acetylation sites is given for rat and human muscle samples, respectively (rat/human).

Candidate Homo sapiens genes, from OCR of the figure and alias matching: TNNI2, MYL2, MYH8, MYH6, DES, TPM1, TNNC2, TPM2, TNNT3, NEB, MYL4, TCAP, MYH3, MYL1, ACTN2, TNNT2, MYL3, MYBPC2, TPM3, DMD, TPM4, TNNI1, VIM, ACE, HMGCL, AUH, HADHA, ACAA2, DBT, BCKDHA, IVD, MDH2, CS, ACO2, FH, IDH2, SDHA, SDHB, SUCLG1, SUCLA2, DLD, ETFDH
